Organism: Shewanella sediminis (strain HAW-EB3)

Sub-pathway: D-glyceraldehyde 3-phosphate and glycerone phosphate from D-glucose
Step 2 of 4: Glucose-6-phosphate isomerase, gene pgi (Ssed_1184), UniProt A8FSH2, EC 5.3.1.9
  alpha-D-glucose 6-phosphate = beta-D-fructose 6-phosphate [RHEA:11816]
  Location: Cytoplasm
  Function: Catalyzes the reversible isomerization of glucose-6-phosphate to fructose-6-phosphate.
  Evidence for the pathway: by sequence model

Sub-pathway: D-glyceraldehyde 3-phosphate from glycerone phosphate
Step 1 of 1: Triosephosphate isomerase, gene tpiA (Ssed_3393), UniProt A8FYS4, EC 5.3.1.1
  D-glyceraldehyde 3-phosphate = dihydroxyacetone phosphate [RHEA:18585]
  Location: Cytoplasm
  Evidence for the pathway: by sequence model

Sub-pathway: pyruvate from D-glyceraldehyde 3-phosphate
Step 2 of 5: Phosphoglycerate kinase, gene pgk (Ssed_0876), UniProt A8FRL4, EC 2.7.2.3
  (2R)-3-phosphoglycerate + ATP = (2R)-3-phospho-glyceroyl phosphate + ADP [RHEA:14801]
  Location: Cytoplasm
  Evidence for the pathway: by sequence model
Step 3 of 5: 2,3-bisphosphoglycerate-independent phosphoglycerate mutase, gene gpmI (Ssed_4470), UniProt A8G1U9, EC 5.4.2.12
  (2R)-2-phosphoglycerate = (2R)-3-phosphoglycerate [RHEA:15901]
  Cofactors: Mn(2+)
  Evidence for the pathway: by sequence model
Step 4 of 5: Enolase, gene eno (Ssed_1290), UniProt A8FSS8, EC 4.2.1.11
  (2R)-2-phosphoglycerate = phosphoenolpyruvate + H2O [RHEA:10164]
  Cofactors: Mg(2+)
  Location: Cytoplasm. Secreted. Cell surface
  Function: Catalyzes the reversible conversion of 2-phosphoglycerate (2-PG) into phosphoenolpyruvate (PEP). It is essential for the degradation of carbohydrates via glycolysis.
  Evidence for the pathway: by sequence model

Pathway: glycolysis (carbohydrate degradation) in Shewanella sediminis (strain HAW-EB3).
